CIN10 (SGD:S000002795)
GO-CAM causal activity model. Organism: Saccharomyces cerevisiae S288C.

Annotated activities:
- CIN10 acts in transmembrane transport [sequence similarity: PMID 17587872]
- CIN10 has transmembrane transporter activity [sequence similarity: PMID 17587872]
Other statements:
- CIN10 (located in fungal-type vacuole membrane) [high throughput direct assay: PMID 26928762]
- CIN10 (located in membrane) [sequence similarity: PMID 17587872]